MNXR134198: reaction in the MetaNetX namespace

Reaction: 2 Vitamin B12r + NADP(+) = 2 Vitamin B12 + NADPH
Not balanced or not checked.

The same reaction in each source database:
- ModelSEED rxn00081: NADPH + 2 Vitamin B12 = NADP + H+ + 2 Vitamin B12r
